SNX33 (sorting nexin 33)
Signalling relations curated in SPIKE. Organism: Homo sapiens.

Interacts with: FASLG (IP) [PMID 19807924]; ADAM15 [PMID 16374509]